Automatic matches of the figure's words to Homo sapiens gene names (unchecked): HNRNPAB, C1QA, SFTPB, SGTA, ISG20, AKAP12, DDAH2, POSTN

Caption: The network highlights proteins involved in immune response. Proteins in green highlight a 2-fold or more decrease in abundance in the NHP 7 days post-infection compared to samples from NHP 5 days post-infection. Proteins in red highlight a 2-fold or more increase in abundance. The shapes separate the different molecular classes. The solid lines represent a direct molecular interaction and the dashed lines an indirect molecular interaction.
Paper: Influenza A Virus Challenge Models in Cynomolgus Macaques Using the Authentic Inhaled Aerosol and Intra-Nasal Routes of Infection. Anthony C. Marriott, et al. PLoS One. 2016;11(6):e0157887. PMC4911124, Fig 8
Pathway figure: Influenza A Virus Challenge Models in Cynomolgus Macaques Using the Authentic Inhaled Aerosol and Intra-Nasal Routes of Infection
